Left side:
- L-alanyl-gamma-D-glutamyl-meso-2,6-diaminopimelate [L-alanyl-γ-D-glutamyl-meso-diaminopimelate(1−)] (outside): CHEBI:61401; formula C15H25N4O8, charge -1; SMILES C[C@H]([NH3+])C(=O)N[C@H](CCC(=O)N[C@H](CCC[C@H]([NH3+])C(=O)[O-])C(=O)[O-])C(=O)[O-]
- n x H(+) [hydron] (outside): CHEBI:15378; formula H, charge 1; SMILES [H+]
Right side:
- L-alanyl-gamma-D-glutamyl-meso-2,6-diaminopimelate [L-alanyl-γ-D-glutamyl-meso-diaminopimelate(1−)] (inside): CHEBI:61401; formula C15H25N4O8, charge -1; SMILES C[C@H]([NH3+])C(=O)N[C@H](CCC(=O)N[C@H](CCC[C@H]([NH3+])C(=O)[O-])C(=O)[O-])C(=O)[O-]
- n x H(+) [hydron] (inside): CHEBI:15378; formula H, charge 1; SMILES [H+]
Reaction SMILES (left to right): C[C@H]([NH3+])C(=O)N[C@H](CCC(=O)N[C@H](CCC[C@H]([NH3+])C(=O)[O-])C(=O)[O-])C(=O)[O-].[H+].[H+].[H+].[H+].[H+]>>C[C@H]([NH3+])C(=O)N[C@H](CCC(=O)N[C@H](CCC[C@H]([NH3+])C(=O)[O-])C(=O)[O-])C(=O)[O-].[H+].[H+].[H+].[H+].[H+]
Status: approved, transport across a membrane, chemically balanced.

Enzymes curated in Swiss-Prot (8 proteins, 6 organisms):
- Homo sapiens (Human): SLC15A4, Solute carrier family 15 member 4 (Q8N697; physiological direction left-to-right; experimental; PMID:25238095, PMID:29224352); SLC46A2, Solute carrier family 46 member 2 (Q9BY10; physiological direction left-to-right; by similarity)
- Mus musculus (Mouse): Slc46a2, Solute carrier family 46 member 2 (Q8CA03; physiological direction left-to-right; experimental; PMID:37116499); Slc15a4, Solute carrier family 15 member 4 (Q91W98; physiological direction left-to-right; by similarity)
- Bos taurus (Bovine): SLC15A4, Solute carrier family 15 member 4 (A6QQL0; physiological direction left-to-right; by similarity)
- Canis lupus familiaris (Dog) (Canis familiaris): SLC46A2, Solute carrier family 46 member 2 (Q866G7; physiological direction left-to-right; by similarity)
- Rattus norvegicus (Rat): Slc15a4, Solute carrier family 15 member 4 (O09014; physiological direction left-to-right; by similarity)
- Xenopus laevis (African clawed frog): slc15a4, Solute carrier family 15 member 4 (Q68F72; physiological direction left-to-right; by similarity)

Literature: PMID:25238095, PMID:29224352

These participants make up RHEA:64412: L-alanyl-gamma-D-glutamyl-meso-2,6-diaminopimelate(out) + n H(+)(out) = L-alanyl-gamma-D-glutamyl-meso-2,6-diaminopimelate(in) + n H(+)(in)
